A KEGG ortholog group

Pathways
  Flagellar assembly (map02040)

Functional classification
  KEGG Orthology (KO) > Brite Hierarchies > Protein families: signaling and cellular processes > Bacterial motility proteins
  Bacterial motility proteins > Flagellar system > Flagellar assembly proteins > Rod and hook

This ortholog is flagellar basal-body rod protein FlgF.
KEGG ortholog K02391
Symbol: flgF

Genes in model organisms
  Escherichia coli K-12 MG1655: flgF
  Bacillus subtilis subsp. subtilis 168: flhO
  Pseudomonas aeruginosa PAO1: flgF

Cross-references
  COG: COG1749

References
  Elhadad D et al. Flagellin Is Required for Host Cell Invasion and Normal Salmonella Pathogenicity Island 1 Expression by Salmonella enterica Serovar Paratyphi A. Infect Immun 83:3355-68 (2015) doi:10.1128/IAI.00468-15
